RHEA:87127: prostaglandin E3(in) + ATP + H2O = prostaglandin E3(out) + ADP + phosphate + H(+)

Left side:
- prostaglandin E3 [prostaglandin E3(1−)] (inside): CHEBI:133132; formula C20H29O5, charge -1; SMILES CC/C=C\C[C@H](O)/C=C/[C@H]1[C@H](O)CC(=O)[C@@H]1C/C=C\CCCC(=O)[O-]
- ATP [ATP(4−)]: CHEBI:30616; formula C10H12N5O13P3, charge -4; SMILES Nc1ncnc2c1ncn2[C@@H]1O[C@H](COP(=O)([O-])OP(=O)([O-])OP(=O)([O-])[O-])[C@@H](O)[C@H]1O
- H2O [water]: CHEBI:15377; formula H2O, charge 0; SMILES O
Right side:
- prostaglandin E3 [prostaglandin E3(1−)] (outside): CHEBI:133132; formula C20H29O5, charge -1; SMILES CC/C=C\C[C@H](O)/C=C/[C@H]1[C@H](O)CC(=O)[C@@H]1C/C=C\CCCC(=O)[O-]
- ADP [ADP(3−)]: CHEBI:456216; formula C10H12N5O10P2, charge -3; SMILES Nc1ncnc2c1ncn2[C@@H]1O[C@H](COP(=O)([O-])OP(=O)([O-])[O-])[C@@H](O)[C@H]1O
- phosphate [hydrogenphosphate]: CHEBI:43474; formula HO4P, charge -2; SMILES O=P([O-])([O-])O
- H(+) [hydron]: CHEBI:15378; formula H, charge 1; SMILES [H+]
Reaction SMILES (left to right): CC/C=C\C[C@H](O)/C=C/[C@H]1[C@H](O)CC(=O)[C@@H]1C/C=C\CCCC(=O)[O-].NC1=NC=NC2=C1N=CN2[C@@H]1O[C@H](COP(=O)([O-])OP(=O)([O-])OP(=O)([O-])[O-])[C@@H](O)[C@H]1O.[H]O[H]>>CC/C=C\C[C@H](O)/C=C/[C@H]1[C@H](O)CC(=O)[C@@H]1C/C=C\CCCC(=O)[O-].NC1=NC=NC2=C1N=CN2[C@@H]1O[C@H](COP(=O)([O-])OP(=O)([O-])[O-])[C@@H](O)[C@H]1O.O=P([O-])([O-])O.[H+]
Status: approved, transport across a membrane, chemically balanced.

Literature: PMID:25275481
